# Thiamazole
KEGG compound C07190
Also called: Methimazole

Properties:
  Formula: C4H6N2S
  Exact mass: 114.0252
  Mol weight: 114.17

Comment:
  Same as: D00401

Cross-references:
  CAS: 60-56-0
  PubChem: 9399
  PDB-CCD: MMZ[PDBj]
